SynGO synapse annotation of Baiap2
Organism: Rattus norvegicus
Type: Gene Ontology causal activity model
Rationale: 9/10/2017 Pim - BAIAP2 is shown to influence spine density via OE and shRNA KD. BAIAP2 is a known regulator of actin structure signaling via WAVE2. Actin remodelling is shown to be involved via the WAVE2 protein in Fig.9.. Experimental description: - Cultured hippocampal neurons were prepared from embryonic day 18 (E18) rat brain as described previously. - Overexpressed BAIUP2 is of human species: "Human IRSp53 cDNAs (NM_017450; full length aa 1-521 and aa 1-517, which lacks the last four residues) were subcloned into the BamHI-EcoRI site of pcDNA3.1-HA..." Only annotation made against rat.

Annotated activities:
1. activity of Baiap2 [PMID 15673667]
   part of: regulation of postsynapse organization (occurs in glutamatergic synapse (part of hippocampal formation)) [PMID 15673667]

Gene products: Baiap2